Pentose phosphate pathway in Clostridium botulinum (strain Eklund 17B / Type B)

Class: Carbohydrate degradation

Sub-pathway: D-glyceraldehyde 3-phosphate and beta-D-fructose 6-phosphate from D-ribose 5-phosphate and D-xylulose 5-phosphate (non-oxidative stage)
Step 2 of 3: Transaldolase, gene tal (CLL_A1586), UniProt B2TKE5, EC 2.2.1.2
  D-sedoheptulose 7-phosphate + D-glyceraldehyde 3-phosphate = D-erythrose 4-phosphate + beta-D-fructose 6-phosphate [RHEA:17053]
  Location: Cytoplasm
  Evidence for the pathway: by sequence model
